Automatic matches of the figure's words to Homo sapiens gene names (unchecked): FES, XDH, XS

Caption: Molybdenum metabolism in higher plant cells. The main components of molybdenum metabolism in plants are shown including the Moco biosynthetic pathway (CNX proteins) in mitochondria and cytosol, the Moco user enzymes and their respective main functions in nitrogen assimilation (NR), ABA synthesis (AAO3), purine catabolism (XDH1), and sulfite detoxification (SO). mARC enzymes are proposed to function in reduction of certain N-hydroxylated substrates, which have not yet been identified. While one of the two mARC isoforms (mARC2) contains an NH2-terminal mitochondrial targeting sequence, such targeting sequence is absent at the second isoform, which therefore is assumed to act in the cytosol. In contrast to the molybdate transporter MOT2, which functions at the vacuolar membrane as a molybdate exporter, MOT1 might localize to the endomembrane system, possibly to the endoplasmic reticulum. A mitochondrial localization of MOT1 has also been reported but appears less likely as no obvious reason exists for import or export of molybdate into or out of the mitochondria, respectively. The plant homolog (MFS-MOT) of the major facilitator superfamily molybdate transporter MOT2 from Chlamydomonas might be required for molybdate import across the plasma membrane. The function of the Moco sulfurase ABA3 in activation of AO and XDH is indicated, just as the functions of the mitochondrial ABC transporter ATM3 in export of cPMP from mitochondria and in cytosolic iron-sulfur cluster ([Fe-S]) assembly for AO and XDH (and other extra-mitochondrial proteins). Further details are given in the main text and are reviewed by and . Molybdo-enzymes are indicated by blue letters, other components of molybdenum metabolism by orange letters; dotted arrows indicate requirement for Moco by molybdo-enzymes.
Paper: Molybdenum metabolism in plants and crosstalk to iron. Florian Bittner. Front Plant Sci. 2014;5:28. PMC3916724, F1
Pathway figure: Molybdenum metabolism in higher plant cells
